Compound: Testosterone propionate
KEGG compound C08158

Properties
  Formula: C22H32O3
  Exact mass: 344.2351
  Mol weight: 344.49

Classification
  Lipids > ST  Sterol lipids > ST02 Steroids > ST0202 C19 steroids (androgens) and derivatives

Comment
  Same as: D00959

Cross-references
  CAS: 57-85-2
  PubChem: 10358
  LIPIDMAPS: LMST02020076
  NIKKAJI: J4.584E
